Organism: Homo sapiens

Subunits:
DNA mismatch repair protein Msh2 (MSH2, UniProt P43246). Component of the post-replicative DNA mismatch repair system (MMR). Forms two different heterodimers: MutS alpha (MSH2-MSH6 heterodimer) and MutS beta (MSH2-MSH3 heterodimer) which binds to DNA mismatches thereby initiating DNA repair. When bound, heterodimers bend the DNA helix and shields approximately 20 base pairs. MutS alpha recognizes single base mismatches and dinucleotide insertion-deletion loops (IDL) in the DNA. MutS beta recognizes larger insertion-deletion loops up to 13 nucleotides long. After mismatch binding, MutS alpha or beta forms a ternary complex with the MutL alpha heterodimer, which is thought to be responsible for directing the downstream MMR events, including strand discrimination, excision, and resynthesis. ATP binding and hydrolysis play a pivotal role in mismatch repair functions. The ATPase activity associated with MutS alpha regulates binding similar to a molecular switch: mismatched DNA provokes ADP-->ATP exchange, resulting in a discernible conformational transition that converts MutS alpha into a sliding clamp capable of hydrolysis-independent diffusion along the DNA backbone. This transition is crucial for mismatch repair. MutS alpha may also play a role in DNA homologous recombination repair. In melanocytes may modulate both UV-B-induced cell cycle regulation and apoptosis.
DNA mismatch repair protein Msh6 (MSH6, UniProt P52701). Component of the post-replicative DNA mismatch repair system (MMR). Heterodimerizes with MSH2 to form MutS alpha, which binds to DNA mismatches thereby initiating DNA repair. When bound, MutS alpha bends the DNA helix and shields approximately 20 base pairs, and recognizes single base mismatches and dinucleotide insertion-deletion loops (IDL) in the DNA. After mismatch binding, forms a ternary complex with the MutL alpha heterodimer, which is thought to be responsible for directing the downstream MMR events, including strand discrimination, excision, and resynthesis. ATP binding and hydrolysis play a pivotal role in mismatch repair functions. The ATPase activity associated with MutS alpha regulates binding similar to a molecular switch: mismatched DNA provokes ADP-->ATP exchange, resulting in a discernible conformational transition that converts MutS alpha into a sliding clamp capable of hydrolysis-independent diffusion along the DNA backbone. This transition is crucial for mismatch repair. MutS alpha may also play a role in DNA homologous recombination repair. Recruited on chromatin in G1 and early S phase via its PWWP domain that specifically binds trimethylated 'Lys-36' of histone H3 (H3K36me3): early recruitment to chromatin to be replicated allowing a quick identification of mismatch repair to initiate the DNA mismatch repair reaction.

Enzyme or complex: MutS-alpha complex